Rif1p binds replication origins, centromeres, promoters
Organism: Saccharomyces cerevisiae S288C
Type: Gene Ontology causal activity model
Gene products: RIF1

Activities:
1. DNA replication origin binding, enabled by RIF1 [direct assay: PMID 30104203]

2. centromeric DNA binding, enabled by RIF1 [direct assay: PMID 30104203]

3. RNA polymerase II core promoter sequence-specific DNA binding, enabled by RIF1 [direct assay: PMID 30104203]